camostat
Homo sapiens, Comparative Toxicogenomics Database, MeSH C034532

Camostat results in decreased activity of protein:
- TMPRSS2 (PMID 24027332)

Effects on cell and tissue processes:
- [[camostat results in decreased viral life cycle] which results in decreased cytokine production involved in inflammatory response] which results in decreased secretion of IL6 protein, in Trachea, Epithelial Cells (PMID 26166259)
- [[camostat results in decreased viral life cycle] which results in decreased cytokine production involved in inflammatory response] which results in decreased secretion of TNF protein, in Trachea, Epithelial Cells (PMID 26166259)
- [camostat co-treated with (3-ethoxycarbonyloxirane-2-carbonyl)leucine (3-methylbutyl) amide] results in decreased viral entry into host cell, in Lung, Cell Line, Tumor (PMID 32142651)
- [camostat co-treated with aloxistatin] results in decreased viral entry into host cell, in Bronchi, Epithelial Cells, Cell Line (PMID 22496216)
- camostat inhibits the reaction [TMPRSS11D protein inhibits the reaction [Ammonium Chloride results in decreased viral entry into host cell]], in Kidney, Cell Line (PMID 33676899)
- camostat inhibits the reaction [TMPRSS11E protein inhibits the reaction [Ammonium Chloride results in decreased viral entry into host cell]], in Kidney, Cell Line (PMID 33676899)
- camostat inhibits the reaction [TMPRSS11F protein inhibits the reaction [Ammonium Chloride results in decreased viral entry into host cell]], in Kidney, Cell Line (PMID 33676899)
- camostat inhibits the reaction [TMPRSS13 protein inhibits the reaction [Ammonium Chloride results in decreased viral entry into host cell]], in Kidney, Cell Line (PMID 33676899)
- camostat inhibits the reaction [TMPRSS2 protein inhibits the reaction [Ammonium Chloride results in decreased viral entry into host cell]], in Kidney, Cell Line (PMID 33676899)
- camostat metabolite affects the reaction [TMPRSS2 protein inhibits the reaction [Ammonium Chloride results in decreased viral entry into host cell]], in Kidney, Cell Line (PMID 33676899)
- camostat results in decreased viral entry into host cell, in Caco-2 Cells (PMID 32142651)
- camostat results in decreased viral entry into host cell, in Bronchi, Cell Line, Tumor (PMID 24027332)
- camostat results in decreased viral genome replication, in Duodenum, Epithelial Cells, Cells, Cultured (PMID 32404436)
- [camostat co-treated with apilimod] results in decreased viral life cycle, in Caco-2 Cells (PMID 35165389)
- camostat results in decreased viral life cycle, in Trachea, Epithelial Cells (PMID 26166259)
- camostat results in decreased viral process, in Lung (PMID 33676899)
- camostat results in decreased viral process, in Lung, Cell Line, Tumor (PMID 33676899)
